Gluconeogenesis in Wolbachia pipientis wMel

Class: Carbohydrate biosynthesis

Member: Triosephosphate isomerase, gene tpiA (WD_0091), UniProt Q73IR2, EC 5.3.1.1
  D-glyceraldehyde 3-phosphate = dihydroxyacetone phosphate [RHEA:18585]
  Location: Cytoplasm
  Evidence for the pathway: by sequence model
